Organism: Arabidopsis thaliana
Source: PlantGSEA

Genes (25):
FATB, FaTA, KAS III, FTM1, AT3G04000, CAC1, EMB3147, AT3G02620, MOD1, AT2G04540, ACC1, AT5G10160, AT3G03980, AT4G13050, AT1G63380, AT3G02610, AT1G24360, FAB1, AT5G16240, AT4G13180, SSI2, AT5G16230, AT3G02630, CAC3, AT2G22230

Gene set: KEGG_FATTY_ACID_BIOSYNTHESIS
Fatty acid biosynthesis
Collection: other
